Regulon: Rv1049 regulon
Species: Mycobacterium tuberculosis H37Rv
Database: Abasy Atlas
Regulator gene: transcriptional repressor

Activated targets (2):
- Rv1049, transcriptional repressor: weak evidence
- Rv1986, amino-acid transporter: weak evidence

Repressed targets (13):
- Rv0730, GCN5-like N-acetyltransferase: weak evidence
- Rv0688, ferredoxin reductase: weak evidence
- Rv1075c, hypothetical protein: weak evidence
- sepF, cell division protein SepF: weak evidence
- vapC3, ribonuclease VapC3: weak evidence
- vapB3, antitoxin VapB3: weak evidence
- Rv0175, Mce associated membrane protein: weak evidence
- lexA, repressor LexA: weak evidence
- Rv1050, oxidoreductase: weak evidence
- Rv1277, hypothetical protein: weak evidence
- Rv1780, hypothetical protein: weak evidence
- fabG, short-chain type dehydrogenase/reductase: weak evidence
- fdxC, ferredoxin FdxC: weak evidence

Targets with no stated sign (110):
- rbfA, ribosome-binding factor RbfA: weak evidence
- hadB, (3R)-hydroxyacyl-ACP dehydratase subunit HadB: weak evidence
- PPE7, PPE family protein PPE7: weak evidence
- pntAb, NAD(P) transhydrogenase subunit alpha PntAb: weak evidence
- Rv0308, integral membrane protein: weak evidence
- Rv0145, S-adenosylmethionine-dependent methyltransferase: weak evidence
- Rv0144, transcriptional regulator: weak evidence
- ctpI, cation-transporter ATPase I: weak evidence
- ctpH, metal cation transporting ATPase H: weak evidence
- leuC, 3-isopropylmalate dehydratase large subunit: weak evidence
- Rv1566c, hypothetical protein: weak evidence
- Rv2052c, hypothetical protein: weak evidence
- Rv3312c, hypothetical protein: weak evidence
- fprA, NADPH-ferredoxin reductase FprA: weak evidence
- Rv2953, trans-acting enoyl reductase: weak evidence
- Rv3359, oxidoreductase: weak evidence
- Rv1587c, hypothetical protein: weak evidence
- Rv3364c, hypothetical protein: weak evidence
- ureA, urease subunit gamma: weak evidence
- Rv2067c, hypothetical protein: weak evidence
- Rv0247c, succinate dehydrogenase iron-sulfur subunit: weak evidence
- hemB, delta-aminolevulinic acid dehydratase: weak evidence
- Rv3660c, hypothetical protein: weak evidence
- nadE, glutamine-dependent NAD(+) synthetase: weak evidence
- ftsH, zinc metalloprotease FtsH: weak evidence
- Rv2438A, hypothetical protein: weak evidence
- nuoN, NADH-quinone oxidoreductase subunit N: weak evidence
- Rv2926c, hypothetical protein: weak evidence
- rplV, 50S ribosomal protein L22: weak evidence
- rplU, 50S ribosomal protein L21: weak evidence
- celA2a: weak evidence
- Rv0057, hypothetical protein: weak evidence
- lppW, alanine-rich lipoprotein LppW: weak evidence
- rplD, 50S ribosomal protein L4: weak evidence
- vapB50, excisionase: weak evidence
- espJ, ESX-1 secretion-associated protein EspJ: weak evidence
- vapC18, ribonuclease VapC18: weak evidence
- mpt51, MPT51/MPB51 antigen: weak evidence
- Rv3714c, hypothetical protein: weak evidence
- Rv2239c, hypothetical protein: weak evidence
- folB, dihydroneopterin aldolase: weak evidence
- espR, ESX-1 transcriptional regulator EspR: weak evidence
- lprQ, lipoprotein LprQ: weak evidence
- cysM, O-phosphoserine sulfhydrylase: weak evidence
- mmpL13b, transmembrane transport protein: weak evidence
- prfB, peptide chain release factor PrfB: weak evidence
- Rv2645, hypothetical protein: weak evidence
- Rv1861, transmembrane protein: weak evidence
- cysS, cysteine--tRNA ligase: weak evidence
- mycP5, membrane-anchored mycosin MycP: weak evidence
- yrbE1A, membrane protein: weak evidence
- Rv1498A, hypothetical protein: weak evidence
- Rv3673c, membrane-anchored thioredoxin-like protein: weak evidence
- Rv0454: weak evidence
- argD, acetylornithine aminotransferase: weak evidence
- Rv0452, transcriptional regulator: weak evidence
- Rv2737A: weak evidence
- Rv2134c, hypothetical protein: weak evidence
- fadD28, long-chain-fatty-acid--AMP ligase FadD28: weak evidence
- Rv1639c, hypothetical protein: weak evidence
- Rv0345, hypothetical protein: weak evidence
- gpgS, glucosyl-3-phosphoglycerate synthase: weak evidence
- tuf, elongation factor Tu: weak evidence
- bioF2, 8-amino-7-oxononanoate synthase: weak evidence
- Rv2767c, membrane protein: weak evidence
- Rv1499, hypothetical protein: weak evidence
- espA, ESX-1 secretion-associated protein EspA: weak evidence
- lpqJ, lipoprotein LpqJ: weak evidence
- fhaB, FHA domain-containing protein FhaB: weak evidence
- Rv3719, hypothetical protein: weak evidence
- mmpS4, membrane protein MmpS4: weak evidence
- cinA, protein CinA: weak evidence
- ephF, epoxide hydrolase EphF: weak evidence
- Rv0476, transmembrane protein: weak evidence
- mmaA3, methoxy mycolic acid synthase MmaA3: weak evidence
- Rv3072c, hypothetical protein: weak evidence
- PE31, PE family protein PE31: weak evidence
- dnaB, replicative DNA helicase: weak evidence
- glgA, capsular glucan synthase: weak evidence
- Rv3611: weak evidence
- Rv2456c, MFS-type transporter: weak evidence
- Rv2238c, peroxiredoxin: weak evidence
- pepD, serine protease PepD: weak evidence
- pcaA, cyclopropane mycolic acid synthase: weak evidence
- purF, amidophosphoribosyltransferase: weak evidence
- ppe68, PPE family protein PPE68: weak evidence
- desA2, acyl-ACP desaturase DesA: weak evidence
- purM, phosphoribosylformylglycinamidine cyclo-ligase PurM: weak evidence
- desA1, acyl-ACP desaturase DesA: weak evidence
- Rv2989, transcriptional regulator: weak evidence
- Rv1586c, phage integrase: weak evidence
- Rv3360, hypothetical protein: weak evidence
- hpt, hypoxanthine-guanine phosphoribosyltransferase: weak evidence
- PE22, PE family protein PE22: weak evidence
- Rv0210, hypothetical protein: weak evidence
- pnp, bifunctional guanosine pentaphosphate synthetase/polyribonucleotide nucleotidyltransferase: weak evidence
- ppsE, phthiocerol synthesis polyketide synthase type I PpsE: weak evidence
- ppsD, phthiocerol synthesis polyketide synthase type I PpsD: weak evidence
- gyrA, DNA gyrase subunit A: weak evidence
- fabD2, malonyl CoA-acyl carrier protein transacylase: weak evidence
- whiB6, transcriptional regulator WhiB6: weak evidence
- gabP, GABA permease GabP: weak evidence
- Rv1985c, HTH-type transcriptional regulator: weak evidence
- Rv2256c, hypothetical protein: weak evidence
- pyrD, dihydroorotate dehydrogenase: weak evidence
- Rv2271, hypothetical protein: weak evidence
- caeA, carboxylesterase A: weak evidence
- fadA2, acetyl-CoA acetyltransferase FadA: weak evidence
- Rv2146c, transmembrane protein: weak evidence
- Rv2148c, hypothetical protein: weak evidence
